N-Acetylneuraminic Acid
Mus musculus, Comparative Toxicogenomics Database, MeSH D019158

Effects on cell and tissue processes:
- [Dietary Fats affects N-acetylneuraminate metabolic process] which affects the abundance of N-Acetylneuraminic Acid, in Colon, Epithelium (PMID 29346762)
